A model for the development of epithalamic asymmetry in zebrafish
Nodal signalling imposes left-right asymmetry upon neurogenesis in the  habenular nuclei. Myriam Roussigné, et al. Development. 2009 May 1;136(9):1549-1557. PMC2675782, F7

A model for the development of epithalamic asymmetry in zebrafish. Habenular neurons (hN, green) are detected earlier in the left habenula than in the right, reflecting an earlier L/R asymmetry in the pool of habenular progenitors (hP, red). The asymmetry in habenular neurogenesis occurs before parapineal migration and is independent of the parapineal. Nodal signalling in the left epithalamus drives this early asymmetry in neurogenesis (1) and either directly (not indicated) or more likely indirectly via the left habenula, biases parapineal migration to the left (2). As this migration is dependent on Fgf8 (not shown), it is possible that Nodal biases lateralisation by influencing the activity of the Fgf pathway. The early Nodal-dependent L/R asymmetry in habenular neurogenesis influences the later identity of habenular neurons (3), and is potentially responsible for subtle aspects of the axon terminal morphology of habenular neurons that remain asymmetric after parapineal ablation. Upon migration, the parapineal sends signals that promote the elaboration of habenular asymmetry (4), perhaps by maintaining a quantitative left bias in neurogenesis and/or by directly specifying the identity of the neurons that are produced. Developmental stages are indicated to the right. ep, epiphysis; pp, parapineal; lov, left over expression domain; dex, dexter expression domain. For citations to published work, see Discussion.
